Regulator: RISC(DICER1/AGO2/TARBP2)
Type: complex
Organism: Homo sapiens
Identifier: SIGNOR-C32
Members: TARBP2, AGO2, DICER1

Targets:
RISC(DICER1/AGO2/TARBP2) (complex) up-regulates NcRNA_processing (phenotype) (indirect). PMID 23661684